gliotoxin inactivation

Organisms with evidence: Aspergillus fumigatus
Source: MetaCyc
The source copy stores no step order; order and directions below are inferred from shared metabolites.

Identifier: PWY-7534
Pathway class: Secondary Metabolite Biosynthesis
Expected taxonomic range: Aspergillaceae; Fungi

Reaction steps:
1. gliotoxin + NAD(P)H + H+ <=> dithiolgliotoxin + NAD(P)+ (EC 1.8.1.-; RXN-16208)
   no enzyme is linked to this step in the database
2. S-adenosyl-L-methionine + dithiolgliotoxin => mono(methylsulfanyl)gliotoxin + S-adenosyl-L-homocysteine + H+ (EC 2.1.1.-; RXN-16211)
   enzyme: dithiolgliotoxin S-methyltransferase [Aspergillus fumigatus], encoded by TmtA (AFUA_2G11120)
3. S-adenosyl-L-methionine + mono(methylsulfanyl)gliotoxin => bis(methylsulfanyl)gliotoxin + S-adenosyl-L-homocysteine + H+ (EC 2.1.1.-; RXN-16212)
   enzyme: mono(methylthio)gliotoxin S-methyltransferase [Aspergillus fumigatus], encoded by TmtA (AFUA_2G11120)

Genes (1): TmtA
